Organism: Escherichia coli K-12 MG1655
Location: Cell inner membrane; Multi-pass membrane protein
General function: Involved in gluconate transmembrane transporter activity
Specific function: Probable permease for an unknown substrate

## Metabolites
D-Serine

## Gene Ontology
Component: cell part; membrane
Function: carboxylic acid transmembrane transporter activity; gluconate transmembrane transporter activity; monocarboxylic acid transmembrane transporter activity; organic acid transmembrane transporter activity; substrate-specific transmembrane transporter activity; transmembrane transporter activity; transporter activity
Process: carboxylic acid transport; establishment of localization; gluconate transport; monocarboxylic acid transport; organic acid transport; transport

## References
PMID 9278503, PMID 3029015, PMID 15919996, PMID 16738553, PMID 12218016, PMID 7592420, PMID 3275618, PMID 1659648, PMID 9205837

Protein: DsdX permease (dsdX, b2365, UniProt P08555)